SynGO synapse annotation of Vamp1
GO-CAM causal activity model. Organism: Rattus norvegicus.
Rationale: Quantitative proteomic analysis of synaptosomes prepared from rat brains showes that on average presynaptic terminals have ~ 4000 copies of the VAMP1 protein. Experimental description: Materials & Methods: Synaptosomes were purified from adult Wistar rats (five to six weeks old) as previously described (35, 6).

Annotated activities:
1. activity of Vamp1 [PMID 24876496]
   occurs in: presynapse (part of brain) [PMID 24876496]

Gene products: Vamp1